Organism: Macrococcoides caseolyticum (strain JCSC5402) (Macrococcus caseolyticus)

Member: Oleate hydratase, gene MCCL_0076, UniProt B9E972, EC 4.2.1.53
  (9Z)-octadecenoate + H2O => (R)-10-hydroxyoctadecanoate [RHEA:21852] PMID:22203098
  (9Z)-octadecenoate + H2O => 10-hydroxyoctadecanoate [RHEA:75751] PMID:22203098
  (9Z)-hexadecenoate + H2O => 10-hydroxyhexadecanoate [RHEA:75767] PMID:22203098
  (6Z,9Z,12Z)-octadecatrienoate + H2O => (10S)-hydroxy-(6Z,12Z)-octadecadienoate [RHEA:75775] PMID:22203098
  Cofactors: FAD

Pathway: fatty acid metabolism (lipid metabolism) in Macrococcoides caseolyticum (strain JCSC5402) (Macrococcus caseolyticus).
